Glycolysis in Mycobacterium tuberculosis H37Rv
Subsystem of OptFlux repository model iNJ661m, a genome-scale metabolic model of Mycobacterium tuberculosis H37Rv. It holds 23 reactions and 30 genes.

1. enolase, EC 4.2.1.11
   D-Glycerate-2-phosphate <-> H2O + Phosphoenolpyruvate  (cytoplasm)
   Genes: eno [Rv1023]

2. pyruvate kinase, EC 2.7.1.40
   ADP + H + Phosphoenolpyruvate -> ATP + Pyruvate  (cytoplasm)
   Genes: pykA [Rv1617]

3. L lactate dehydrogenase, EC 1.1.1.27
   L-Lactate + Nicotinamide-adenine-dinucleotide <-> H + Nicotinamide-adenine-dinucleotide-reduced + Pyruvate  (cytoplasm)
   Genes: Rv0694

4. glyceraldehyde 3 phosphate dehydrogenase, EC 1.2.1.12, 1.2.1.59
   Glyceraldehyde-3-phosphate + Nicotinamide-adenine-dinucleotide + Phosphate <-> 3-Phospho-D-glyceroyl-phosphate + H + Nicotinamide-adenine-dinucleotide-reduced  (cytoplasm)
   Genes: gap [Rv1436]

5. phosphoglycerate kinase, EC 2.7.2.3
   3-Phospho-D-glycerate + ATP <-> 3-Phospho-D-glyceroyl-phosphate + ADP  (cytoplasm)
   Genes: pgk [Rv1437]

6. Pyruvate dehydrogenase dihydrolipoamide dehydrogenase reversible, EC 1.8.1, 1.8.1.4
   Dihydrolipoamide + Nicotinamide-adenine-dinucleotide <-> H + Lipoamide + Nicotinamide-adenine-dinucleotide-reduced  (cytoplasm)
   Genes: Rv0794c and lpdA [Rv3303c]

7. pyruvate dehydrogenase lipoamide, EC 1.2.4.1
   H + Lipoamide + Pyruvate -> S-Acetyldihydrolipoamide + CO2  (cytoplasm)
   Genes: (lpdC [Rv0462] or Rv0843) or (bkdB [Rv2496c] and bkdA [Rv2497c])

8. pyruvate dehydrogenase dihydrolipoamide reversible, EC 2.3.1.12, 2.3.1.168
   S-Acetyldihydrolipoamide + Coenzyme-A <-> Acetyl-CoA + Dihydrolipoamide  (cytoplasm)
   Genes: bkdC [Rv2495c]

9. pyruvate dehydrogenase, EC 1.2.1, 1.2.1.51, 1.2.4.1
   Coenzyme-A + Nicotinamide-adenine-dinucleotide + Pyruvate -> Acetyl-CoA + CO2 + Nicotinamide-adenine-dinucleotide-reduced  (cytoplasm)
   Genes: aceE [Rv2241] and (lpdC [Rv0462] or Rv0843) and dlaT [Rv2215]

10. pyruvate decarboxylase, EC 4.1.1.1
   H + Pyruvate -> Acetaldehyde + CO2  (cytoplasm)
   Genes: adhE1 [Rv0162c]

11. aldehyde dehydrogenase acetaldehyde NAD, EC 1.2.1.3, 1.2.1.5
   Acetaldehyde + H2O + Nicotinamide-adenine-dinucleotide -> Acetate + 2 H + Nicotinamide-adenine-dinucleotide-reduced  (cytoplasm)
   Genes: (aldA [Rv0768] and pcd [Rv3293]) or Rv0147

12. acetyl CoA synthetase, EC 6.2.1.1
   Acetate + ATP + Coenzyme-A -> Acetyl-CoA + AMP + Diphosphate  (cytoplasm)
   Genes: acs [Rv3667]

13. enterochelin synthase
   3 2-3-Dihydroxybenzoyl-adenylate + 3 L-seryl-AMP -> 6 AMP + Enterochelin + 9 H  (cytoplasm)
   Genes: gpm2 [Rv3214]

14. glycogen synthase ADPGlc, EC 2.4.1.21
   ADPglucose -> ADP + Glycogen + H  (cytoplasm)

15. hexokinase D glucoseATP, EC 2.7.1.1, 2.7.1.2
   ATP + D-Glucose -> ADP + D-Glucose-6-phosphate + H  (cytoplasm)
   Genes: Rv0650

16. glucose 6 phosphate isomerase, EC 5.3.1.9
   D-Glucose-6-phosphate <-> D-Fructose-6-phosphate  (cytoplasm)
   Genes: pgi [Rv0946c]

17. phosphofructokinase, EC 2.7.1.11
   ATP + D-Fructose-6-phosphate -> ADP + D-Fructose-1-6-bisphosphate + H  (cytoplasm)
   Genes: pfkB [Rv2029c] and pfkA [Rv3010c]

18. fructose bisphosphate aldolase, EC 4.1.2.13
   D-Fructose-1-6-bisphosphate <-> Dihydroxyacetone-phosphate + Glyceraldehyde-3-phosphate  (cytoplasm)
   Genes: fba [Rv0363c]

19. triose phosphate isomerase, EC 5.3.1.1
   Dihydroxyacetone-phosphate <-> Glyceraldehyde-3-phosphate  (cytoplasm)
   Genes: tpi [Rv1438]

20. fructose bisphosphatase, EC 3.1.3.11
   D-Fructose-1-6-bisphosphate + H2O -> D-Fructose-6-phosphate + Phosphate  (cytoplasm)
   Genes: glpX [Rv1099c]

21. phosphoglucomutase, EC 5.4.2.2, 5.4.2.5, 5.4.2.8
   D-Glucose-1-phosphate <-> D-Glucose-6-phosphate  (cytoplasm)
   Genes: pgmA [Rv3068c]

22. Polyphosphate glucokinase reversible
   D-Glucose + Phosphate <-> D-Glucose-6-phosphate + H2O  (cytoplasm)
   Genes: ppgK [Rv2702]

23. phosphoglycerate mutase, EC 5.4.2.1, 5.4.2.11, 5.4.2.12
   D-Glycerate-2-phosphate <-> 3-Phospho-D-glycerate  (cytoplasm)
   Genes: gpm1 [Rv0489]

Genes: acs, aldA, pcd, Rv0147, eno, gpm2, fba, glpX, gap, Rv0650, Rv0694, aceE, lpdC, Rv0843, dlaT, bkdB, bkdA, bkdC, Rv0794c, lpdA, pfkB, pfkA, pgi, pgk, gpm1, pgmA, ppgK, pykA, adhE1, tpi